iRM23NL: Genome-scale metabolic model of Rothia mucilaginosa DSM20746 (BioModels MODEL2310240001): Metabolic pathways (part 2 of 2)
Organism: Rothia mucilaginosa ATCC 25296
279 reactions and 173 genes.

reaction | equation | compartment | EC | gene rule | PMID
Tryptophan synthase (indoleglycerol phosphate) | C'-(3-Indolyl)-glycerol 3-phosphate + L-Serine => Glyceraldehyde 3-phosphate + H2O + L-Tryptophan | cytosol | 4.2.1.20 | trpB [ROTMU0001_RS03275] and trpA [ROTMU0001_RS03280] | -
Fructose-bisphosphate aldolase | D-Fructose 1,6-bisphosphate <=> Dihydroxyacetone phosphate + Glyceraldehyde 3-phosphate | cytosol | 4.1.2.13 | fbaA [ROTMU0001_RS02390] | -
Quinolinate synthase | Dihydroxyacetone phosphate + Iminoaspartate => 2 H2O + Phosphate + Quinolinate | cytosol | 2.5.1.72 | - | -
Nicotinate-nucleotide diphosphorylase (carboxylating) | 2 H+ + 5-Phospho-alpha-D-ribose 1-diphosphate + Quinolinate => CO2 + Nicotinate D-ribonucleotide + Diphosphate | cytosol | 2.4.2.19 | ROTMU0001_RS01840 | -
Nicotinate-nucleotide adenylyltransferase | ATP + H+ + Nicotinate D-ribonucleotide <=> Deamino-NAD+ + Diphosphate | cytosol | 2.7.7.1, 2.7.7.18 | nadD [ROTMU0001_RS01980] | -
NAD synthase (nh3) | ATP + Deamino-NAD+ + Ammonium => AMP + H+ + NAD+ + Diphosphate | cytosol | 6.3.1.5, 6.3.5.1 | nadE [ROTMU0001_RS08240] | -
Erythrose 4-phosphate dehydrogenase | D-Erythrose 4-phosphate + H2O + NAD+ <=> 4-Phospho-D-erythronate + 2 H+ + NADH | cytosol | 1.2.1.72 | gap [ROTMU0001_RS08050] | -
Erythronate 4-phosphate (4per) dehydrogenase | 4-Phospho-D-erythronate + NAD+ <=> H+ + NADH + 2-Oxo-3-hydroxy-4-phosphobutanoate | cytosol | 1.1.1.290 | - | -
Dimethylallyltranstransferase | Dimethylallyl diphosphate + Isopentenyl diphosphate => Geranyl diphosphate + Diphosphate | cytosol | 2.5.1.1 | ROTMU0001_RS04210 | -
Geranyltranstransferase | Geranyl diphosphate + Isopentenyl diphosphate => Farnesyl diphosphate + Diphosphate | cytosol | 2.5.1.10 | ROTMU0001_RS04210 | -
Deoxyribokinase | ATP + Deoxyribose => 2-Deoxy-D-ribose 5-phosphate + ADP + H+ | cytosol | 2.7.1.15 | - | -
Deoxyribose-phosphate aldolase | 2-Deoxy-D-ribose 5-phosphate => Acetaldehyde + Glyceraldehyde 3-phosphate | cytosol | 4.1.2.4 | - | -
Enolase | D-Glycerate 2-phosphate <=> H2O + Phosphoenolpyruvate | cytosol | 4.2.1.11 | eno [ROTMU0001_RS07185] | -
Dihydroxyacetone phosphotransferase | Dihydroxyacetone + Phosphoenolpyruvate => Dihydroxyacetone phosphate + Pyruvate | cytosol | 2.7.1.121 | ROTMU0001_RS03570 | -
Pyruvate kinase | ADP + H+ + Phosphoenolpyruvate => ATP + Pyruvate | cytosol | 2.7.1.40 | fabF [ROTMU0001_RS00330] | -
UDP-N-acetylglucosamine 1-carboxyvinyltransferase | Phosphoenolpyruvate + UDP-N-acetyl-D-glucosamine => Phosphate + UDP-N-acetyl-3-O-(1-carboxyvinyl)-D-glucosamine | cytosol | 2.5.1.7 | murA [ROTMU0001_RS00245] | -
Galactokinase | ATP + D-Galactose <=> ADP + Alpha-D-Galactose 1-phosphate + H+ | cytosol | 2.7.1.6 | - | -
Glutaminase | L-Glutamine + H2O => L-Glutamate + Ammonium | periplasm | 1.4.1.13, 1.4.7.1, 3.5.1.2, 3.5.1.38, 4.3.3.6, 6.3.4.2, 6.3.5.2, 6.3.5.4, 6.3.5.5 | (gatB [ROTMU0001_RS06680] and gatA [ROTMU0001_RS06685] and gatC [ROTMU0001_RS06690]) or (pdxT [ROTMU0001_RS07720] and pdxS [ROTMU0001_RS07725]) or (carB [ROTMU0001_RS06135] and carA [ROTMU0001_RS06140]) or guaA [ROTMU0001_RS04880] or ROTMU0001_RS01250 or WP_044142247.1 or ROTMU0001_RS02005 | -
Glycolate oxidase | Glycolate + O2 => Glyoxylate + Hydrogen peroxide | cytosol | 1.1.3.15 | - | -
Glyoxylate dehydrogenase | Glyoxylate + H2O + O2 => Hydrogen peroxide + H+ + Oxalate | cytosol | 1.2.3.5 | - | -
Oxalate decarboxylase | H+ + Oxalate => CO2 + Formate | cytosol | 4.1.1.2 | - | -
Hydroxyacylglutathione hydrolase | H2O + (R)-S-Lactoylglutathione => Reduced glutathione + H+ + D-Lactate | cytosol | 3.1.2.6 | ROTMU0001_RS05795 | -
Lactate racemase | L-Lactate <=> D-Lactate | cytosol | 5.1.2.1 | - | -
Glutathione oxidoreductase | Oxidized glutathione + H+ + NADPH => 2 Reduced glutathione + NADP+ | cytosol | 1.8.1.7 | - | -
ATP:GTP 3'-diphosphotransferase | ATP + GTP => AMP + Guanosine 3'-diphosphate 5'-triphosphate + H+ | cytosol | 2.7.6.5 | - | -
Guanine phosphoribosyltransferase | Guanine + 5-Phospho-alpha-D-ribose 1-diphosphate => GMP + Diphosphate | cytosol | 2.4.2.22, 2.4.2.7, 2.4.2.8 | ROTMU0001_RS02035 | -
GMP reductase | GMP + 2 H+ + NADPH => IMP + NADP+ + Ammonium | cytosol | 1.7.1.7 | - | -
Adenylosuccinate synthase | L-Aspartate + GTP + IMP => N6-(1,2-Dicarboxyethyl)-AMP + GDP + 2 H+ + Phosphate | cytosol | 6.3.4.4 | ROTMU0001_RS08290 | -
Adenylsuccinate lyase | N6-(1,2-Dicarboxyethyl)-AMP => AMP + Fumarate | cytosol | 4.3.2.2 | purB [ROTMU0001_RS00690] | -
Argininosuccinate lyase | N(omega)-(L-Arginino)succinate <=> L-Arginine + Fumarate | cytosol | 4.3.2.1 | - | -
IMP dehydrogenase | H2O + IMP + NAD+ <=> H+ + NADH + Xanthosine 5'-phosphate | cytosol | 1.1.1.205 | guaB [ROTMU0001_RS04870] | -
GMP synthase | ATP + Ammonium + Xanthosine 5'-phosphate <=> AMP + GMP + 2 H+ + Diphosphate | cytosol | 6.3.5.2 | guaA [ROTMU0001_RS04880] | -
Hexokinase (D-mannose:ATP) | ATP + D-Mannose => ADP + H+ + D-Mannose 6-phosphate | cytosol | 2.7.1.1, 2.7.1.7 | - | -
Trans-4-Hydroxy-L-proline:NAD+ 5-oxidoreductase Arginine and proline metabolism EC:1.5.1.2 | Trans 4 Hydroxy L proline + NAD+ <=> L 1 Pyrroline 3 hydroxy 5 carboxylate + 2 H+ + NADH | cytosol | 1.5.1.12, 1.5.1.2 | ROTMU0001_RS01385 | -
L-1-pyrroline-3-hydroxy-5-carboxylate dehydrogenase | L 1 Pyrroline 3 hydroxy 5 carboxylate + 2 H2O + NAD+ => L erythro 4 Hydroxyglutamate + H+ + NADH | cytosol | 1.2.1.88, 1.5.1.12, 1.5.1.- | ROTMU0001_RS01385 | -
4HGLSD | L 4 Hydroxyglutamate semialdehyde + H2O + NAD+ <=> L erythro 4 Hydroxyglutamate + 2 H+ + NADH | cytosol | 1.2.1.88, 1.2.1.- | ROTMU0001_RS01385 | -
PHCHGS | L 1 Pyrroline 3 hydroxy 5 carboxylate + H2O + H+ <=> L 4 Hydroxyglutamate semialdehyde | cytosol | - | - | -
Homoserine dehydrogenase (NADPH) | L-Homoserine + NADP+ <=> L-Aspartate 4-semialdehyde + H+ + NADPH | cytosol | 1.1.1.3 | ROTMU0001_RS01665 | -
Aspartate-semialdehyde dehydrogenase | L-Aspartate 4-semialdehyde + NADP+ + Phosphate <=> 4-Phospho-L-aspartate + H+ + NADPH | cytosol | 1.2.1.11 | asd [ROTMU0001_RS04335] | -
Homoserine kinase | ATP + L-Homoserine => ADP + O-Phospho-L-homoserine + H+ | cytosol | 2.7.1.39 | thrB [ROTMU0001_RS01675] | -
Threonine synthase | H2O + O-Phospho-L-homoserine => Phosphate + L-Threonine | cytosol | 4.2.3.1 | thrC [ROTMU0001_RS01670] | -
L-threonine deaminase | L-Threonine => 2-Oxobutanoate + Ammonium | cytosol | 4.3.1.19, 1.1.1.103 | ilvA [ROTMU0001_RS07135] | -
Alpha glucosidase | H2O + Maltose => 2 D-Glucose | cytosol | 3.2.1.20 | ROTMU0001_RS04905 | -
Mannose-1-phosphate guanylyltransferase (GDP) | GDP + H+ + D-Mannose 1-phosphate => GDP-D-mannose + Phosphate | cytosol | 2.7.7.22 | ROTMU0001_RS07225 | -
5-Methylcytosine aminohydrolase | 5-Methylcytosine + H2O + H+ => Ammonium + Thymine | cytosol | 3.5.4.1 | ROTMU0001_RS00820 | -
L methionine S oxide reductase  trdrd | L Methionine S oxide + Reduced thioredoxin => H2O + L-Methionine + Oxidized thioredoxin | cytosol | 1.8.4.13, 1.8.4.14 | msrA [ROTMU0001_RS00505] | -
NAD diphosphatase | H2O + NAD+ => AMP + 2 H+ + NMN | cytosol | 3.6.1.22, 3.6.1.9 | ligA [ROTMU0001_RS06700] or nudC [ROTMU0001_RS05155] | -
Nicotinamide-nucleotide amidase | H2O + NMN => Ammonium + Nicotinate D-ribonucleotide | cytosol | 3.5.1.42 | - | -
NAD kinase | ATP + NAD+ => ADP + H+ + NADP+ | cytosol | 2.7.1.23 | ROTMU0001_RS01240 | -
NAD nucleosidase | H2O + NAD+ => ADPribose + H+ + Nicotinamide | cytosol | 3.2.2.5, 3.2.2.6, 3.5.1.- | - | -
Nucleoside-triphosphatase (ITP) | H2O + ITP => H+ + IDP + Phosphate | cytosol | 3.6.1.5, 3.6.1.- | rsgA [ROTMU0001_RS05640] or rsgA [ROTMU0001_RS06670] | -
Nucleoside-triphosphatase (GTP) | GTP + H2O => GDP + H+ + Phosphate | cytosol | 3.6.1.15, 3.6.1.5, 3.6.5.1, 3.6.5.2, 3.6.5.3, 3.6.5.4, 3.6.5.5, 3.6.5.6 | rsgA [ROTMU0001_RS05640] or rsgA [ROTMU0001_RS06670] | -
Nucleoside-triphosphatase (CTP) | CTP + H2O => CDP + H+ + Phosphate | cytosol | 3.6.1.15, 3.6.1.5 | rsgA [ROTMU0001_RS05640] or rsgA [ROTMU0001_RS06670] | -
Nucleoside triphosphate pyrophosphorylase (xtp) | H2O + XTP => H+ + Diphosphate + Xanthosine 5'-phosphate | cytosol | 3.6.1.-, 3.6.1.66 | ROTMU0001_RS01870 | -
Nucleoside triphosphate pyrophosphorylase (gtp) | GTP + H2O => GMP + H+ + Diphosphate | cytosol | 3.6.1.-, 3.6.1.8, 3.6.1.9 | ROTMU0001_RS05135 or ROTMU0001_RS07190 | -
Nucleoside triphosphate pyrophosphorylase (ctp) | CTP + H2O => CMP + H+ + Diphosphate | cytosol | 3.6.1.65, 3.6.1.8, 3.6.1.9 | ROTMU0001_RS07190 or ROTMU0001_RS02070 | -
Nucleoside triphosphate pyrophosphorylase (atp) | ATP + H2O => AMP + H+ + Diphosphate | cytosol | 3.6.1.8, 3.6.1.9 | ROTMU0001_RS07190 | -
Nucleoside triphosphate pyrophosphorylase (utp) | H2O + UTP => H+ + Diphosphate + UMP | cytosol | 3.6.1.8, 3.6.1.9 | ROTMU0001_RS07190 | -
Nucleoside triphosphate pyrophosphorylase (itp) | H2O + ITP => H+ + IMP + Diphosphate | cytosol | 3.6.1.-, 3.6.1.8, 3.6.1.9 | ROTMU0001_RS01870 | -
Nitrite Reductase (NADH) | 5 H+ + 3 NADH + Nitrite => 2 H2O + 3 NAD+ + Ammonium | cytosol | 1.7.1.15, 1.7.1.4 | nirB [ROTMU0001_RS07795] or (nirB [ROTMU0001_RS07795] and nirD [ROTMU0001_RS07800]) | -
Glutarate-semialdehyde:NAD+ oxidoreductase | H2O + NAD+ + 5-Oxopentanoate <=> Glutarate + 2 H+ + NADH | cytosol | 1.2.1.20 | ROTMU0001_RS02370 | -
Phosphate butyryltransferase | Butanoyl-CoA + Phosphate <=> Butanoyl phosphate + CoA | cytosol | 2.3.1.19 | - | -
Phosphoglucosamine mutase | D-Glucosamine 1-phosphate <=> D-Glucosamine 6-phosphate | cytosol | 5.4.2.10 | glmM [ROTMU0001_RS04770] | -
Phosphoglycerate mutase | D-Glycerate 2-phosphate <=> 3-Phospho-D-glycerate | cytosol | 5.4.2.1, 5.4.2.11, 5.4.2.12 | ROTMU0001_RS08870 | -
Phosphopantothenoylcysteine decarboxylase | N-((R)-4-Phosphopantothenoyl)-L-cysteine + H+ <=> CO2 + Pantetheine 4'-phosphate | cytosol | 4.1.1.36 | ROTMU0001_RS06110 | -
Pantetheine-phosphate adenylyltransferase | ATP + H+ + Pantetheine 4'-phosphate <=> Dephospho-CoA + Diphosphate | cytosol | 2.7.7.3 | coaD [ROTMU0001_RS03230] | -
Dephospho-CoA kinase | ATP + Dephospho-CoA => ADP + CoA + H+ | cytosol | 2.7.1.24 | - | -
Guanosine-3',5'-bis(diphosphate) 3'-diphosphatase | H2O + Guanosine 3',5'-bis(diphosphate) => GDP + Diphosphate | cytosol | 3.1.7.2 | ROTMU0001_RS07190 | -
Phosphate acetyltransferase | Phosphate + Propanoyl-CoA => CoA + Propanoyl phosphate | cytosol | 2.3.1.222, 2.3.1.8 | - | -
Purine-nucleoside phosphorylase (Deoxyinosine) | Deoxyinosine + Phosphate <=> 2-Deoxy-D-ribose 1-phosphate + Hypoxanthine | cytosol | 2.4.2.1, 2.4.2.4 | - | -
PUTA3 | L-Glutamate 5-semialdehyde + H2O + NAD+ => L-Glutamate + 2 H+ + NADH | cytosol | 1.2.1.88, 1.5.1.12 | ROTMU0001_RS01385 | -
Pyridoxal 5-phosphate phosphatase | H2O + Pyridoxal 5'-phosphate => Phosphate + Pyridoxal | cytosol | 3.1.3.74 | ROTMU0001_RS02465 | -
Quinate dehydrogenase | NAD+ + Quinate => 3-Dehydroquinate + H+ + NADH | cytosol | 1.1.1.24, 1.1.1.282 | ROTMU0001_RS02510 | -
Ribonucleoside-diphosphate reductase (ADP) | ADP + Reduced thioredoxin => DADP + H2O + Oxidized thioredoxin | cytosol | 1.17.4.1 | trxA [ROTMU0001_RS02840] or ROTMU0001_RS04265 or nrdI [ROTMU0001_RS06490] | -
Ribonucleoside-diphosphate reductase (GDP) | GDP + Reduced thioredoxin => DGDP + H2O + Oxidized thioredoxin | cytosol | 1.17.4.1 | trxA [ROTMU0001_RS02840] or ROTMU0001_RS04265 or nrdI [ROTMU0001_RS06490] | -
Deoxyguanylate kinase (dGMP:ATP) | ATP + DGMP <=> ADP + DGDP | cytosol | 2.7.4.12, 2.7.4.13, 2.7.4.8 | - | -
Nucleoside-diphosphate kinase (ATP:dGDP) | ATP + DGDP <=> ADP + DGTP | cytosol | 2.7.4.6 | - | -
Nucleoside triphosphate pyrophosphorylase (dgtp) | DGTP + H2O => DGMP + H+ + Diphosphate | cytosol | 3.6.1.-, 3.6.1.19, 3.6.1.9 | ROTMU0001_RS05135 or ROTMU0001_RS07190 | -
Ribonucleoside-diphosphate reductase (UDP) | Reduced thioredoxin + UDP => DUDP + H2O + Oxidized thioredoxin | cytosol | 1.17.4.1 | trxA [ROTMU0001_RS02840] or ROTMU0001_RS04265 or nrdI [ROTMU0001_RS06490] | -
Nucleoside-diphosphate kinase (ATP:dUDP) | ATP + DUDP <=> ADP + DUTP | cytosol | 2.7.4.6 | - | -
Uridylate kinase (dUMP) | ATP + DUMP <=> ADP + DUDP | cytosol | 2.7.4.13, 2.7.4.4, 2.7.4.9 | - | -
Ribonucleoside triphosphate reductase  ATP | ATP + Reduced thioredoxin => DATP + H2O + Oxidized thioredoxin | cytosol | 1.17.4.2 | ROTMU0001_RS04265 | -
Ribonucleoside triphosphate reductase  GTP | GTP + Reduced thioredoxin => DGTP + H2O + Oxidized thioredoxin | cytosol | 1.17.4.2 | ROTMU0001_RS04265 | -
Ribonucleoside triphosphate reductase  CTP | CTP + Reduced thioredoxin => DCTP + H2O + Oxidized thioredoxin | cytosol | 1.17.4.2 | ROTMU0001_RS04265 | -
Nucleoside triphosphate pyrophosphorylase (dctp) | DCTP + H2O => DCMP + H+ + Diphosphate | cytosol | 3.6.1.12, 3.6.1.65, 3.6.1.9 | ROTMU0001_RS07190 or ROTMU0001_RS02070 | -
DCMP deaminase | DCMP + H2O + H+ => DUMP + Ammonium | cytosol | 3.5.4.12 | - | -
Ribonucleoside triphosphate reductase  UTP | Reduced thioredoxin + UTP => DUTP + H2O + Oxidized thioredoxin | cytosol | 1.17.4.2 | ROTMU0001_RS04265 | -
L-serine deaminase | L-Serine => Ammonium + Pyruvate | cytosol | 4.3.1.15, 4.3.1.17, 4.3.1.19 | ilvA [ROTMU0001_RS07135] | -
Sulfite reductase | 5 H+ + 3 NADH + Sulfite => 3 H2O + Hydrogen sulfide + 3 NAD+ | cytosol | - | - | -
Sucrose hydrolyzing enzyme | H2O + Sucrose => D-Fructose + D-Glucose | cytosol | 2.4.1.10, 2.4.1.4, 2.4.1.9, 3.2.1.10, 3.2.1.20, 3.2.1.26, 3.2.1.48 | ROTMU0001_RS04905 | -
Hexokinase (D-fructose:ATP) | ATP + D-Fructose => ADP + D-Fructose 6-phosphate + H+ | cytosol | 2.7.1.1, 2.7.1.4 | ROTMU0001_RS02475 | -
5,6,7,8-Tetrahydrofolate:NADP+ oxidoreductase | Folate + 2 H+ + 2 NADPH => 2 NADP+ + 5,6,7,8-Tetrahydrofolate | cytosol | 1.5.1.3 | ROTMU0001_RS04340 | -
Thiamine-phosphate diphosphorylase | 2-Methyl-4-amino-5-hydroxymethylpyrimidine diphosphate + 4-Methyl-5-(2-phosphoethyl)-thiazole + H+ => Diphosphate + Thiamin monophosphate | cytosol | 2.5.1.3 | ROTMU0001_RS07455 | -
Thiamine-phosphate kinase | ATP + Thiamin monophosphate => ADP + Thiamine diphosphate | cytosol | 2.7.4.16 | - | -
Thiamin pyrophosphatase | H2O + Thiamine diphosphate => H+ + Phosphate + Thiamin monophosphate | cytosol | 3.6.1.-, 3.6.1.15 | ROTMU0001_RS02860 | -
Trehalose-6-phosphate hydrolase | H2O + Alpha,alpha'-Trehalose 6-phosphate => D-Glucose 6-phosphate + D-Glucose | cytosol | 3.2.1.122, 3.2.1.93 | ROTMU0001_RS04905 | -
Alpha,alpha-trehalase (periplasm) | H2O + Trehalose => 2 D-Glucose | periplasm | 3.2.1.28 | - | -
UDP-N-acetylglucosamine 2-epimerase | UDP-N-acetyl-D-glucosamine <=> UDP-N-acetyl-D-mannosamine | cytosol | 5.1.3.14 | - | -
UDP-N-acetylglucosamine-N-acetylmuramyl-(pentapeptide)pyrophosphoryl-undecaprenol N-acetylglucosamine transferase | UDP-N-acetyl-D-glucosamine + Undecaprenyl-diphospho-N-acetylmuramoyl-L-alanyl-D-glutamyl-meso-2,6-diaminopimeloyl-D-alanyl-D-alanine => H+ + Undecaprenyl-diphospho-N-acetylmuramoyl-(N-acetylglucosamine)-L-ala-D-glu-meso-2,6-diaminopimeloyl-D-ala-D-ala + UDP | cytosol | 2.4.1.227 | - | -
UDP-N-acetylmuramoyl-L-alanine synthetase | L-Alanine + ATP + UDP-N-acetylmuramate => ADP + H+ + Phosphate + UDP-N-acetylmuramoyl-L-alanine | cytosol | 6.3.2.8 | murC [ROTMU0001_RS01510] | -
ATP maintenance requirement | ATP + H2O => ADP + H+ + Phosphate | cytosol | 3.6.1.15, 3.6.1.3, 3.6.1.5, 3.6.1.8, 3.6.3.1, 3.6.3.10, 3.6.3.11, 3.6.3.12, 3.6.3.14, 3.6.3.15, 3.6.3.16, 3.6.3.17, 3.6.3.18, 3.6.3.19, 3.6.3.2, 3.6.3.20, 3.6.3.21, 3.6.3.22, 3.6.3.23, 3.6.3.24, 3.6.3.25, 3.6.3.26, 3.6.3.27, 3.6.3.28, 3.6.3.29, 3.6.3.3, 3.6.3.30, 3.6.3.31, 3.6.3.32, 3.6.3.33, 3.6.3.34, 3.6.3.35, 3.6.3.36, 3.6.3.37, 3.6.3.38, 3.6.3.39, 3.6.3.4, 3.6.3.40, 3.6.3.41, 3.6.3.42, 3.6.3.43, 3.6.3.44, 3.6.3.46, 3.6.3.47, 3.6.3.48, 3.6.3.49, 3.6.3.5, 3.6.3.50, 3.6.3.51, 3.6.3.52, 3.6.3.53, 3.6.3.54, 3.6.3.6, 3.6.3.7, 3.6.3.8, 3.6.3.9, 3.6.4.1, 3.6.4.10, 3.6.4.11, 3.6.4.12, 3.6.4.13, 3.6.4.2, 3.6.4.3, 3.6.4.4, 3.6.4.5, 3.6.4.6, 3.6.4.7, 3.6.4.8, 3.6.4.9 | rsgA [ROTMU0001_RS05640] or rsgA [ROTMU0001_RS06670] or dnaK [ROTMU0001_RS07365] | -
Alanine racemase | L-Alanine <=> D-Alanine | cytosol | 5.1.1.1 | alr [ROTMU0001_RS04820] | -
D-alanine-D-alanine ligase (reversible) | 2 D-Alanine + ATP => ADP + D-Alanyl-D-alanine + H+ + Phosphate | cytosol | 6.3.2.4 | ROTMU0001_RS00260 | -
Diaminopimelate epimerase | LL-2,6-Diaminoheptanedioate => Meso-2,6-Diaminoheptanedioate | cytosol | 5.1.1.7 | dapF [ROTMU0001_RS02145] | -
Diaminopimelate decarboxylase | Meso-2,6-Diaminoheptanedioate + H+ => CO2 + L-Lysine | cytosol | 4.1.1.20 | ROTMU0001_RS01660 | -
Lysine oxygenase | L-Lysine + O2 => 5-Aminopentanamide + CO2 + H2O + H+ | cytosol | 1.13.12.2 | - | -
Orotate phosphoribosyltransferase | Orotate + 5-Phospho-alpha-D-ribose 1-diphosphate => Orotidine 5'-phosphate + Diphosphate | cytosol | 2.4.2.10 | pyrE [ROTMU0001_RS02425] | -
Orotidine-5'-phosphate decarboxylase | H+ + Orotidine 5'-phosphate => CO2 + UMP | cytosol | 4.1.1.23 | pyrF [ROTMU0001_RS06130] | -
O-succinylbenzoate-CoA synthase | 2-Succinyl-6-hydroxy-2,4-cyclohexadiene-1-carboxylate => H2O + O-Succinylbenzoate | cytosol | 4.2.1.113 | ROTMU0001_RS04170 | -
O-succinylbenzoate-CoA ligase | ATP + CoA + O-Succinylbenzoate => AMP + Diphosphate + O-Succinylbenzoyl-CoA | cytosol | 6.2.1.26 | - | -
N-acetyl-g-glutamyl-phosphate reductase | N-Acetyl-L-glutamyl 5-phosphate + H+ + NADPH => N-Acetyl-L-glutamate 5-semialdehyde + NADP+ + Phosphate | cytosol | 1.2.1.38 | - | -
Alkaline phosphatase  Dihydroneopterin | 2-Amino-4-hydroxy-6-(erythro-1,2,3-trihydroxypropyl)dihydropteridine triphosphate + 3 H2O => Dihydroneopterin + 2 H+ + 3 Phosphate | cytosol | 3.1.3.1 | - | -
ATP phosphoribosyltransferase | ATP + 5-Phospho-alpha-D-ribose 1-diphosphate <=> Diphosphate + 1-(5-Phosphoribosyl)-ATP | cytosol | 2.4.2.17 | - | -
Phosphoribosyl-ATP pyrophosphatase | H2O + 1-(5-Phosphoribosyl)-ATP => H+ + Diphosphate + 1-(5-Phosphoribosyl)-AMP | cytosol | 3.6.1.31 | - | -
Phosphoribosyl AMP cyclohydrolase | H2O + 1-(5-Phosphoribosyl)-AMP => 1-(5-Phosphoribosyl)-5-[(5-phosphoribosylamino)methylideneamino]imidazole-4-carboxamide | cytosol | 3.5.4.19 | - | -
1-(5-phosphoribosyl)-5-[(5-phosphoribosylamino)methylideneamino)imidazole-4-carboxamide isomerase | 1-(5-Phosphoribosyl)-5-[(5-phosphoribosylamino)methylideneamino]imidazole-4-carboxamide => 5-[(5-phospho-1-deoxyribulos-1-ylamino)methylideneamino]-1-(5-phosphoribosyl)imidazole-4-carboxamide | cytosol | 5.3.1.16 | ROTMU0001_RS02110 | -
3-isopropylmalate dehydrogenase | 3-Carboxy-2-hydroxy-4-methylpentanoate + NAD+ => (2S)-2-isopropyl-3-oxosuccinate + H+ + NADH | cytosol | 1.1.1.85 | ROTMU0001_RS00035 | -
3-isopropylmalate dehydratase | 3-Carboxy-2-hydroxy-4-methylpentanoate <=> 2-Isopropylmaleate + H2O | cytosol | 4.2.1.33 | leuC [ROTMU0001_RS00230] and leuD [ROTMU0001_RS00235] | -
6-phosphogluconolactonase | 6-phospho-D-glucono-1,5-lactone + H2O => H+ + 6-Phospho-D-gluconate | cytosol | 3.1.1.31 | ROTMU0001_RS07985 | -
Phosphogluconate dehydrogenase | 6-Phospho-D-gluconate + NADP+ => CO2 + NADPH + D-Ribulose 5-phosphate | cytosol | 1.1.1.351, 1.1.1.44 | gndA [ROTMU0001_RS00175] | -
Ribulose 5-phosphate 3-epimerase | D-Ribulose 5-phosphate <=> D-Xylulose 5-phosphate | cytosol | 5.1.3.1 | rpe [ROTMU0001_RS00100] | -
Adenylosuccinate lyase | (S)-2-[5-Amino-1-(5-phospho-D-ribosyl)imidazole-4-carboxamido]succinate => 5-Amino-1-(5-Phospho-D-ribosyl)imidazole-4-carboxamide + Fumarate | cytosol | 4.3.2.2 | purB [ROTMU0001_RS00690] | -
L-asparaginase | L-Asparagine + H2O => L-Aspartate + Ammonium | cytosol | 3.5.1.1, 3.5.1.38, 3.5.5.4 | ROTMU0001_RS03840 or WP_044141789.1 | -
Asparagine synthetase | L-Aspartate + ATP + Ammonium => AMP + L-Asparagine + H+ + Diphosphate | cytosol | 6.3.1.1, 6.3.5.4 | ROTMU0001_RS00875 | -
Aspartate kinase | L-Aspartate + ATP => 4-Phospho-L-aspartate + ADP | cytosol | 2.7.2.4 | ROTMU0001_RS08675 | -
Phosphoribosylaminoimidazolesuccinocarboxamide synthase | 5-amino-1-(5-phospho-D-ribosyl)imidazole-4-carboxylate + L-Aspartate + ATP => (S)-2-[5-Amino-1-(5-phospho-D-ribosyl)imidazole-4-carboxamido]succinate + ADP + H+ + Phosphate | cytosol | 6.3.2.6 | ROTMU0001_RS03855 | -
L-aspartate oxidase | L-Aspartate + NAD+ => 2 H+ + Iminoaspartate + NADH | cytosol | 1.4.1.21 | - | -
Aspartate 1-decarboxylase | L-Aspartate + H+ => Beta-Alanine + CO2 | cytosol | 4.1.1.11, 4.1.1.15 | - | -
Fatty-acid-CoA thioesterase (hexadecanoate) | H2O + Palmitoyl-CoA (n-C16:0CoA) => CoA + H+ + Hexadecanoate (n-C16:0) | cytosol | 3.1.2.2, 3.1.2.22 | ROTMU0001_RS03385 | -
Fatty acid  CoA ligase  hexadecanoate | ATP + CoA + Hexadecanoate (n-C16:0) => AMP + Palmitoyl-CoA (n-C16:0CoA) + Diphosphate | cytosol | 6.2.1.3 | ROTMU0001_RS00645 or ROTMU0001_RS02040 | -
FMN reductase | FMN C17H19N4O9P + H+ + NADH => Reduced FMN + NAD+ | cytosol | 1.5.1.-, 1.5.1.36, 1.5.1.39, 1.5.1.41, 1.5.1.42 | - | -
Glycerol-3-phosphatase | Glycerol 3-phosphate + H2O => Glycerol + Phosphate | cytosol | 3.1.3.2, 3.1.3.21 | ROTMU0001_RS07150 | -
Glycerol kinase | ATP + Glycerol => ADP + Glycerol 3-phosphate + H+ | cytosol | 2.7.1.30 | glpK [ROTMU0001_RS01345] | -
Riboflavin kinase | ATP + Riboflavin C17H20N4O6 => ADP + FMN C17H19N4O9P + H+ | cytosol | 2.7.1.26 | - | -
Acid phosphatase (FMN) | FMN C17H19N4O9P + H2O => Phosphate + Riboflavin C17H20N4O6 | cytosol | 3.1.3.102, 3.1.3.2 | - | -
Succinate-semialdehyde dehydrogenase (NAD) | H2O + NAD+ + Succinic semialdehyde => 2 H+ + NADH + Succinate | cytosol | 1.2.1.16, 1.2.1.24 | ROTMU0001_RS02370 | -
Succinyl-CoA synthetase (ADP-forming) | ATP + CoA + Succinate <=> ADP + Phosphate + Succinyl-CoA | cytosol | 6.2.1.5 | sucC [ROTMU0001_RS03725] and sucD [ROTMU0001_RS03730] | -
Succinyl-coA reductase (NADPH) | H+ + NADPH + Succinyl-CoA <=> CoA + NADP+ + Succinic semialdehyde | cytosol | 1.2.1.76 | ROTMU0001_RS02370 | -